Possible Homo sapiens genes, matched automatically to the figure's text: CUX1, SATB2, TBR1, CXCL12, CXCR4, DLX5

Caption: Fetal neuronal migration abnormalities triggered by MIA. (a) Normal cortical development (Control): Radial glial cells (RGCs) secrete Reelin to establish accurate guidance cues, enabling the orderly migration of cortical neurons—TBR1+ neurons into layer VI, CTIP2+ into layer V, and SATB2+/CUX1+ into layers II–IV—resulting in a dense and well-structured cortical plate. (b) Reelin signaling disruption following MIA exposure: Pro-inflammatory cytokines (IL-6, IL-1β, IL-17A) inhibit the Reelin signaling pathway, impairing RGC-derived guidance cues. Neuronal migration fails to reach proper laminar destinations (red ✗), leading to cortical disorganization and reduced neuronal density. (c) Normal chemokine-guided interneuron migration (Control): GABAergic interneurons migrate from the ventral forebrain to the cortex and hippocampus along CXCL12–CXCR4 chemokine gradients, contributing to the establishment of E/I balance. (d) MIA-induced disruption of chemotactic and transcriptional programs: Inflammatory signals downregulate transcription factors Nkx2.1 and Dlx5/6 and impair CXCL12–CXCR4 gradient formation, resulting in abnormal interneuron migration. This disturbance disrupts E/I balance and predisposes cortical circuits to functional deficits. (MIA, maternal immune activation; RGC, radial glial cell; IL, interleukin; E/I balance, excitatory–inhibitory balance; CXCL12, C-X-C motif chemokine ligand 12; CXCR4, C-X-C motif chemokine receptor 4; Nkx2.1, NK2 homeobox 1; Dlx5/6, Distal-less homeobox 5/6; TBR1, T-box brain gene 1; CTIP2, COUP-TF-interacting protein 2; SATB2, special AT-rich sequence-binding protein 2; CUX1, cut-like homeobox 1.)
Paper: Pathophysiological associations between maternal immune activation and neurodevelopmental disorders in offspring: a comprehensive review. Qing Tang, et al. Front Endocrinol (Lausanne). 2025;16(NA). PMC12585990, F4
Pathway figure: Fetal neuronal migration abnormalities triggered by MIA
